MNXR122478: RXN-8780.c

Reaction: L-sorbosone 1,4-lactone (MNXM12065) = 1-dehydro-L-sorbose (MNXM7489)
Mass and charge balanced.

The same reaction in each source database:
- MetaCyc RXN-8780: L-sorbosone => L-sorbosone 1,4-lactone
- ModelSEED rxn25142 (RXN-8780.c): L-Sorbosone = L-sorbosone 1,4-lactone
